Estrogen Regulation of microRNAs, Target Genes, and microRNA Expression Associated with Vitellogenesis in the Zebrafish
Estrogen Regulation of microRNAs, Target Genes, and microRNA Expression Associated with Vitellogenesis in the Zebrafish. Amit Cohen, et al. Zebrafish. 2014 Oct 1;11(5):462-478. PMC4172469, F7

Enriched pathways of the most over-represented miRNA targets after E2 treatment. (A) Cell cycle. (B) DNA replication. (C) Proteasome. Differentially expressed upregulated genes are marked in dark color. Performed by the Advanced Pathway Painter program using the 20 most over-represented miRNAs target sets at 24 and 48 h after E2 treatment ().

Automatic matches of the figure's words to Homo sapiens gene names (unchecked): STAG1, SMAD2, SMAD3, SMAD4, GSK3B, MDM2, BUB3, BUB1, PCNA, CDC25A, CDK7, CDK6, CDK4, CDK2, CDC45, MYT1, E2F1, E2F4, CDC7, STAG2, SKP2, PI3
